Equation: (2R)-2-O-(alpha-D-glucopyranosyl)-glycerate + H2O = (R)-glycerate + D-glucose
Participants:
- (2R)-2-O-(alpha-D-glucopyranosyl)-glycerate [2-O-(α-D-glucopyranosyl)-D-glycerate]: CHEBI:62510; formula C9H15O9, charge -1; SMILES O=C([O-])[C@@H](CO)O[C@H]1O[C@H](CO)[C@@H](O)[C@H](O)[C@H]1O
- H2O [water]: CHEBI:15377; formula H2O, charge 0; SMILES O
- (R)-glycerate [D-glycerate]: CHEBI:16659; formula C3H5O4, charge -1; SMILES O=C([O-])[C@H](O)CO
- D-glucose [D-glucopyranose]: CHEBI:4167; formula C6H12O6, charge 0; SMILES OC[C@H]1OC(O)[C@H](O)[C@@H](O)[C@@H]1O
Reaction SMILES (left to right): O=C([O-])[C@@H](CO)O[C@H]1O[C@H](CO)[C@@H](O)[C@H](O)[C@H]1O.[H]O[H]>>O=C([O-])[C@H](O)CO.OC[C@H]1OC(O)[C@H](O)[C@@H](O)[C@@H]1O
Status: approved, chemically balanced.

Enzymes curated in Swiss-Prot (5 proteins, 4 organisms):
- Mycolicibacterium hassiacum (strain DSM 44199 / CIP 105218 / JCM 12690 / 3849) (Mycobacterium hassiacum): ggh (K5BDL0; experimental; PMID:25341489, PMID:31316802)
- Rubrobacter radiotolerans (Arthrobacter radiotolerans): mgh (J9PY59; experimental; PMID:23273275)
- Selaginella moellendorffii (Gemmiferous spikemoss) (Kungiselaginella moellendorffii): MGH (D8QTR2; physiological direction left-to-right; experimental; PMID:23179444); SELMODRAFT_447962 (D8T3S4; physiological direction left-to-right; by similarity)
- Thermus thermophilus (strain ATCC BAA-163 / DSM 7039 / HB27): mgh (Q72K04; experimental; PMID:23273275)

Literature: PMID:23179444, PMID:28876234, PMID:25341489

Enzyme classification: EC 3.2.1.208, glucosylglycerate hydrolase
Gene Ontology function: GO:0102547 glucosylglycerate hydrolase activity
Cross-references: MetaCyc RXN-14901
Rhea entry RHEA:32059.
